Decrease, Steroidogenic acute regulatory protein (STAR)
Key event 266, AOP-Wiki

Level of organisation: Cellular
Cell type: steroid hormone secreting cell
Component: process gene expression (GO:0010467), object STAR (PR:000015715), action decreased
Upstream events: Activation, PPARα
Downstream events: Reduction, Cholesterol transport in mitochondria
Taxa (evidence): mouse (moderate), human (moderate), rat (high)

Part of:
- PPARα activation in utero leading to impaired fertility in males (AOP 18, as key event)

How it works:
Biological state
Steroidogenic acute regulatory protein (StAR) functions as a cholesterol transfer protein and acts directly on lipids of the outer mitochondrial membrane to promote cholesterol translocation (Stocco 2001). Reduction of the protein impacts on the amount of substrate available for steroidogenesis.
Biological compartments
StAR is expressed principally in steroidogenic tissues (Bauer et al. 2000).
General role in biology
StAR is required for cholesterol shuttling across the mitochondrial membrane and appears to regulate acute steroid production (Clark and Stocco, 1997). Transcriptional or translational inhibition of StAR expression results in a dramatic decrease in steroid biosynthesis, whereas ~10–15% of steroid synthesis appears to be mediated through StAR-independent mechanisms (Manna et al. 2001) (Clark and Stocco, 1997).
In contrast, chronically regulated steroid production appears to be largely mediated by increased transcription of steroidogenic enzymes (Hum and Miller 1993).

How it is measured or detected:
The StAR expression can be measured by RT-PCR (mRNA) and on the protein level (western blot).
The StAR expression as well as other steroidogenic proteins can be measured in vitro cultured Leydig cells. The methods for culturing Leydig cells can be found in the Database Service on Alternative Methods to animal experimentation (DB-ALM):
Leydig Cell-enriched Cultures [1]
Testicular Organ and Tissue Culture Systems [2].

Taxonomic applicability:
StAR has been cloned from many species, and is highly conserved among mammals, birds, amphibians and fish (Bauer et al. 2000).

References:
Bauer, M P, J T Bridgham, D M Langenau, A L Johnson, and F W Goetz. 2000. “Conservation of Steroidogenic Acute Regulatory (StAR) Protein Structure and Expression in Vertebrates.” Molecular and Cellular Endocrinology 168 (1-2) (October 25): 119–25.
Hum, D W, and W L Miller. 1993. “Transcriptional Regulation of Human Genes for Steroidogenic Enzymes.” Clinical Chemistry 39 (2) (February): 333–40.
Manna, P R, J Kero, M Tena-Sempere, P Pakarinen, D M Stocco, and I T Huhtaniemi. 2001. “Assessment of Mechanisms of Thyroid Hormone Action in Mouse Leydig Cells: Regulation of the Steroidogenic Acute Regulatory Protein, Steroidogenesis, and Luteinizing Hormone Receptor Function.” Endocrinology 142 (1) (January): 319–31. doi:10.1210/endo.142.1.7900.
Stocco, D M. 2001. “StAR Protein and the Regulation of Steroid Hormone Biosynthesis.” Annual Review of Physiology 63 (January): 193–213. doi:10.1146/annurev.physiol.63.1.193.